DHFR2
Type: protein
Organism: Homo sapiens
Identifier: Q86XF0
Protein name: Dihydrofolate reductase 2, mitochondrial

Targets:
- DHFR2 up-regulates the quantity of (6S)-5,6,7,8-tetrahydrofolate(2-) (small molecule) by chemical modification. PMID 21876184
- DHFR2 down-regulates the quantity of dihydrofolate(2-) (small molecule) by chemical modification. PMID 21876184